Acetone
Oryctolagus cuniculus, Comparative Toxicogenomics Database, MeSH D000096

Acetone results in increased activity of protein:
- CYP2E1 (PMID 8471070)

Acetone results in increased expression of mRNA:
- CYP2E1 (PMID 8471070)

Acetone results in increased expression of protein:
- CYP2E1 (PMID 8471070)

Interactions in context:
- Alpha-Amanitin inhibits the reaction [Acetone results in increased expression of CYP2E1 mRNA] (PMID 8471070)
